Reaction: p-Nitrophenylalanyl-Ala-Ala-amide (MNXM1099701) + N-Acetyl-Ala-Ala-Ala-Lys (MNXM1099705) = N-Acetyl-Ala-Ala-Ala-Lys-p-nitrophenylalanyl-Ala-Ala-amide (MNXM1099706) + H2O (WATER)
Not balanced or not checked.
Compounds:
- p-Nitrophenylalanyl-Ala-Ala-amide (MNXM1099701; sabiorkM:30142)
- N-Acetyl-Ala-Ala-Ala-Lys (MNXM1099705; sabiorkM:30146)
- N-Acetyl-Ala-Ala-Ala-Lys-p-nitrophenylalanyl-Ala-Ala-amide (MNXM1099706; sabiorkM:30147)
- H2O (WATER; mnx:WATER), H2O, charge 0, SMILES [H]O[H]

The same reaction in each source database:
- SABIO-RK: H2O + N-Acetyl-Ala-Ala-Ala-Lys-p-nitrophenylalanyl-Ala-Ala-amide = p-Nitrophenylalanyl-Ala-Ala-amide + N-Acetyl-Ala-Ala-Ala-Lys

Names: penicillopepsin
EC numbers: 3.4.23.20 (penicillopepsin)
Source identifiers: SABIO-RK 14336
MetaNetX MNXR172222
